phthalate transport system permease protein
KEGG ortholog K15557
Symbol: ophG

Pathways
* ABC transporters (map02010)

Functional classification
* KEGG Orthology (KO) > Brite Hierarchies > Protein families: signaling and cellular processes > Transporters
* Transporters > ABC transporters, prokaryotic type > Mineral and organic ion transporters > Phthalate transporter

Cross-references
* TC: 3.A.1.17.5

References
* Chang HK et al. Involvement of two transport systems and a specific porin in the uptake of phthalate by Burkholderia spp. J Bacteriol 191:4671-3 (2009) doi:10.1128/JB.00377-09
